A biochemical reaction

Equation:
Tropinone + NADPH + H+ <=> Pseudotropine + NADP+

Compounds:
- NADPH (C00005, C21H30N7O17P3)
- NADP+ (C00006, C21H29N7O17P3)
- H+ (C00080, H)
- Tropinone (C00783, C8H13NO)
- Pseudotropine (C02066, C8H15NO)

Substrate-product pairs:
- NADPH / NADP+ (RC00001)
- Tropinone / Pseudotropine (RC00144)

Pathways:
- Tropane, piperidine and pyridine alkaloid biosynthesis (map00960)
- Biosynthesis of secondary metabolites (map01110)

The reaction described above: pseudotropine:NADP+ 3-oxidoreductase
KEGG reaction R06734

Enzymes:
- tropinone reductase II (EC 1.1.1.236)

Orthologs:
- tropinone reductase II (TR2, K05354)

Comment:
- pseudotropine forming tropinone reductase

Cross-references:
- RHEA: 24247
